MNXR173879: 3-O-alpha-D-glucopyranosyl-D-glucopyranose:phosphate beta-D-glucosyltransferase

Reaction: beta-D-glucose 1-phosphate + beta-D-glucose = nigerose + phosphate
Mass and charge balanced.
EC numbers: 2.4.1.279 (nigerose phosphorylase)

The same reaction in each source database:
- ModelSEED rxn16782 (3-O-alpha-D-glucopyranosyl-D-glucopyranose:phosphate beta-D-glucosyltransferase; R09941): Phosphate + Nigerose = beta-D-Glucose + beta-D-Glucose 1-phosphate
